Trypanothione + Dehydroascorbate <=> Trypanothione disulfide + Ascorbate
KEGG reaction R08358

Equation:
Trypanothione + Dehydroascorbate <=> Trypanothione disulfide + Ascorbate

Compounds:
  Ascorbate (C00072, C6H8O6)
  Trypanothione (C02090, C27H49N9O10S2)
  Trypanothione disulfide (C03170, C27H47N9O10S2)
  Dehydroascorbate (C05422, C6H6O6)

Substrate-product pairs:
  Ascorbate / Dehydroascorbate (RC00092)
  Trypanothione / Trypanothione disulfide (RC01003)

Pathways:
  Glutathione metabolism (map00480)
  Metabolic pathways (map01100)

Comment:
  spontaneous reaction
